# NADPH-glyoxylate reductase (Glyoxylate reductase/hydroxypyruvate reductase b, grhprb, UniProt F1QYH7)

Organism: not recorded

## Reactions catalysed
Pyruvaldehyde + NADH + Hydrogen Ion <=> D-Lactaldehyde + NAD